EC 3.4.21.50: lysyl endopeptidase

Other names: Achromobacter proteinase I; lysyl bond specific proteinase
Class: Hydrolases (EC 3.-.-.-) > Acting on peptide bonds (peptidases) (EC 3.4.-.-) > Serine endopeptidases (EC 3.4.21.-)
Reaction catalysed:
- Preferential cleavage: Lys-|-Xaa, including Lys-|-Pro
Comments:
- Isolated from Achromobacter lyticus.
- Enzymes with similar specificity are produced by Lysobacter enzymogenes (endoproteinase Lys-C) and Pseudomonas aeruginosa (Ps-1).
- Belongs to peptidase family S1.

Swiss-Prot proteins (4 in 4 organisms):
- Achromobacter lyticus: P15636
- Lysobacter enzymogenes: Q7M135
- Pseudomonas aeruginosa (strain ATCC 15692 / DSM 22644 / CIP 104116 / JCM 14847 / LMG 12228 / 1C / PRS 101 / PAO1): prpL (Q9HWK6)
- Pseudomonas aeruginosa (strain UCBPP-PA14): prpL (Q02SZ7)
